MNXR192156: CDP-choline:1-alkyl-2-acetylglycerol cholinephosphotransferase

Reaction: CDP-choline (MNXM1103046) + a 1-O-alkyl-2-acetyl-sn-glycerol (MNXM730083) = CMP (MNXM1103302) + 2-Acetyl-1-alkyl-sn-glycero-3-phosphocholine (MNXM1105112)
Not balanced or not checked.
Compounds:
- CDP-choline (MNXM1103046; chebi:58779), C14H25N4O11P2, charge -1, SMILES C[N+](C)(C)CCOP(=O)([O-])OP(=O)([O-])OC[C@H]1O[C@@H](N2C=CC(N)=NC2=O)[C@H](O)[C@@H]1O
- a 1-O-alkyl-2-acetyl-sn-glycerol (MNXM730083; chebi:16291), C5H9O4*, charge 0, SMILES [*]OC[C@H](CO)OC(C)=O
- CMP (MNXM1103302; chebi:60377), C9H12N3O8P, charge -2, SMILES NC1=NC(=O)N([C@@H]2O[C@H](COP(=O)([O-])[O-])[C@@H](O)[C@H]2O)C=C1
- 2-Acetyl-1-alkyl-sn-glycero-3-phosphocholine (MNXM1105112; keggC:C04598), C10H22NO7P*, charge 1, SMILES [*]OC[C@H](COP(=O)(O)OCC[N+](C)(C)C)OC(C)=O
EC numbers: 2.7.8.2 (diacylglycerol cholinephosphotransferase)

The same reaction in each source database:
- KEGG R04321 (CDP-choline:1-alkyl-2-acetylglycerol cholinephosphotransferase): CDP-choline + 1-Alkyl-2-acetyl-sn-glycerol <=> CMP + 2-Acetyl-1-alkyl-sn-glycero-3-phosphocholine
